MNXR201834: reaction in the MetaNetX namespace

Reaction: PMF [side 1] + Cd(2+) [side 1] = PMF [side 2] + Cd(2+) [side 2]
Mass and charge balanced. Transport between compartments.
Compounds:
- PMF (MNXM01; mnx:PMF), H, charge 1, SMILES [H+]
- Cd(2+) (MNXM733186; chebi:48775), Cd, charge 2, SMILES [Cd+2]

The same reaction in each source database:
- Rhea 73031: Cd(2+)(out) + H(+)(out) = Cd(2+)(in) + H(+)(in)
